Candidate Homo sapiens genes, from OCR of the figure and alias matching: TLR2, MYD88, TRAF6, SHARPIN, RBCK1, IL1A, NFKBIA, IL16, IL18, TNF

Caption: Contextualizing Sharpin within the NF-κB pathway by comparative analysis of mutant transcriptomes. (a) The heat map shows the effects of numerous mutations on 284 genes robustly induced by Pam3 (12 h) in macrophages. Blue indicates impaired gene induction compared to wild type, whereas pink indicates enhanced gene induction compared to wild type. The mutant with the most similar responses to Sharpincpdm was Nemopanr2 (correlation coefficient = 0.82). (b) SHARPIN is an essential adaptor downstream of the branch point defined by the panr2 mutation in NEMO. The signaling responses most strongly impaired by SHARPIN deficiency and NEMO L153P (panr2) are the phosphorylation of p105 and ERK, suggesting that p105 IκB activity and Tpl2 sequestration are dominant regulators of Toll-like receptor 2 (TLR2)-induced proinflammatory cytokine expression (left). The greater deficiency in signaling and proinflammatory cytokine induction observed in panr2 compared with cpdm macrophages may result from SHARPIN-independent interactions between NEMO and the SHARPIN paralog RBCK1, which are also abrogated by NEMO L153P. TLR2-induced IκBα degradation, phosphorylation of p38 and c-Jun terminal kinase (JNK), and Nfkbia gene induction were unimpaired in cpdm macrophages and panr2 mutant macrophages, implying the existence of a branch of NEMO-dependent IκB kinase (IKK) and mitogen-activated protein kinase (MAPK) activity that proceeds independently of SHARPIN and NEMO L153 (right). (Figure adapted from Reference .)
Paper: Systems-Level Analysis of Innate Immunity. Daniel E. Zak, et al. Annu Rev Immunol. ;32:547-577. PMC4084718, Figure 4
Pathway figure: Contextualizing Sharpin within the NFKB pathway by comparative analysis of mutant transcriptomes
